(3E,5Z,8Z,11Z,14Z,17Z)-eicosahexaenoyl-CoA = (2E,4E,8Z,11Z,14Z,17Z)-eicosahexaenoyl-CoA
Rhea reaction RHEA:84779

Left side:
- (3E,5Z,8Z,11Z,14Z,17Z)-eicosahexaenoyl-CoA [(3E,5Z,8Z,11Z,14Z,17Z)-icosahexaenoyl-CoA(4−)]: CHEBI:233700; formula C41H58N7O17P3S, charge -4; SMILES CC/C=C\C/C=C\C/C=C\C/C=C\C/C=C\C=C\CC(=O)SCCNC(=O)CCNC(=O)[C@H](O)C(C)(C)COP(=O)([O-])OP(=O)([O-])OC[C@H]1O[C@@H](n2cnc3c(N)ncnc32)[C@H](O)[C@@H]1OP(=O)([O-])[O-]
Right side:
- (2E,4E,8Z,11Z,14Z,17Z)-eicosahexaenoyl-CoA [(2E,4E,8Z,11Z,14Z,17Z)-icosahexaenoyl-CoA(4−)]: CHEBI:233701; formula C41H58N7O17P3S, charge -4; SMILES CC/C=C\C/C=C\C/C=C\C/C=C\CC/C=C/C=C/C(=O)SCCNC(=O)CCNC(=O)[C@H](O)C(C)(C)COP(=O)([O-])OP(=O)([O-])OC[C@H]1O[C@@H](n2cnc3c(N)ncnc32)[C@H](O)[C@@H]1OP(=O)([O-])[O-]
Reaction SMILES (left to right): CC/C=C\C/C=C\C/C=C\C/C=C\C/C=C\C=C\CC(=O)SCCNC(=O)CCNC(=O)[C@H](O)C(C)(C)COP(=O)([O-])OP(=O)([O-])OC[C@H]1O[C@@H](N2C=NC3=C2N=CN=C3N)[C@H](O)[C@@H]1OP(=O)([O-])[O-]>>CC/C=C\C/C=C\C/C=C\C/C=C\CC/C=C/C=C/C(=O)SCCNC(=O)CCNC(=O)[C@H](O)C(C)(C)COP(=O)([O-])OP(=O)([O-])OC[C@H]1O[C@@H](N2C=NC3=C2N=CN=C3N)[C@H](O)[C@@H]1OP(=O)([O-])[O-]
Status: preliminary, chemically balanced.
Comment: Inferred from experimental evidence in parent RHEA:45240.
Specific form of: a (3E,5Z)-dienoyl-CoA = a (2E,4E)-(5,6-saturated)-dienoyl-CoA (RHEA:45240)

Literature: PMID:10760462, PMID:35951481
